Emerging Roles of JNK Signaling in Drosophila Stem Cell Homeostasis
The Emerging Roles of JNK Signaling in Drosophila Stem Cell Homeostasis. Salvador C. Herrera, et al. Int J Mol Sci. 2021 Jun;22(11):5519. PMC8197226, F2

Roles of the JNK pathway in the Drosophila testis. (A) Normal homeostasis. The testis is surrounded by a sheath of smooth muscle cells (brown). Niche cells (gray) are anchored to the muscle sheath and secrete self-renewal factors for GSCs (red) and CySCs (blue). A GSC divides asymmetrically to produce a GSC daughter and a differentiating daughter (termed the Gonialblast (Gb)), which undergoes transit-amplifying divisions, producing spermatogonia. A CySC divides to produce cyst cells that become quiescent and encapsulate spermatogonia and remain attached to germ cells throughout their differentiation into spermatids. During homeostasis, JNK is intrinsically activated in CySCs and promotes their self-renewal. (B) Pathological activation. Impairment of the STRIPAK complex or the endocytic pathway strongly induces JNK in somatic cells, which produce abnormally high levels of Dpp/BMP. Sustained secretion of Dpp/BMP into the testis lumen causes hyper-proliferation of GSCs and early spermatogonia, while concomitantly blocking spermatogonial differentiation. These effects are genetically dependent on Egr/TNFα, which is likely produced by CySCs and then acts in an autocrine manner. (C) Stress response. During acute stress (left), somatic JNK activity causes the non-autonomous death of spermatogonial cells, and these somatic cells endocytose and recycle the debris of the dying germ cells. This recycling is necessary for maintaining the GSC pool during stress, presumably because recycled cellular components are somehow provided to GSCs. Under chronic stress (right), the muscle sheath secretes Egr/TNFα, which is transduced by CySCs through Grnd/TNFR. This JNK activity causes hyper-proliferation of CySCs. JNK-activated CySCs secrete Dpp/BMP, which strongly induces GSC proliferation. (D) Recovery from stress. Upon termination of starvation (left), JNK autonomous activation in one or more cells in a spermatogonium (pink cell with starred JNK) induces dedifferentiation into GSCs. This dedifferentiated GSC (pink dividing cells at niche) is more proliferative than the wild-type (i.e., non-dedifferentiated) sibling GSC (red cell at niche). Additionally, upon termination of starvation (right), Egr/TNFα is secreted by the muscle sheath cells and is transduced by CySCs through Grnd/TNFR. JNK-activated CySCs increase their proliferation, which facilitates the quick recovery of the CySC pool.

Candidate Drosophila melanogaster genes, from OCR of the figure and alias matching: Gsc, cyst, grnd, egr, Is
